Signalling by TNFR1 and overview of the three characterized cell death checkpoints in the TNFR1 pathway
Death by TNF: a road to inflammation. Geert van Loo, et al. Nat Rev Immunol. 2022 Nov 15 ;23(5):289-303. PMC9665039, F3

a, Sensing of tumour necrosis factor (TNF) by TNF receptor 1 (TNFR1) leads to the formation of a primary membrane-bound receptor signalling complex (complex I) that activates the mitogen-activated protein kinase (MAPK) and nuclear factor-κB (NF-κB) signalling pathways, leading to proinflammatory gene expression. A secondary, potentially cytotoxic, cytosolic complex (complex II) originates from the dissociation of complex I components from the receptor, and from their association with FAS-associated death domain-containing protein (FADD) and caspase 8. Three cell death checkpoints actively repress TNF cytotoxicity. First, the inhibitor of nuclear factor-κB kinase (IKK) checkpoint consists of the inhibition of receptor-interacting serine/threonine protein kinase 1 (RIPK1) kinase activity through phosphorylation mediated by complexes of IKKα and IKKβ and TANK-binding kinase 1 (TBK1) and IKKε. Second, the NF-κB checkpoint, which consists of the NF-κB-dependent transcriptional upregulation of prosurvival genes (including the gene encoding FLICE-like inhibitory protein (FLIP)). Third, the caspase 8 checkpoint, which consists of RIPK1 inactivation by caspase 8-mediated cleavage. b, Inhibition of the IKK checkpoint leads to activation of RIPK1 in complex I, and the subsequent kinase-dependent assembly of complex IIb, which drives apoptosis or pyroptosis depending on the cellular context. Of note, conditions that affect proper IKKα–IKKβ activation will additionally inactivate the NF-κB checkpoint. c, Conditions leading to inactivation of the NF-κB checkpoint, such as the in vitro use of the translation inhibitor cycloheximide, activate complex IIa and result in RIPK1 kinase activity-independent apoptosis. d, Inhibition of the caspase 8 checkpoint induces RIPK1 cytotoxicity by the kinase-dependent assembly of complex IIb and the necrosome. TNF sensing in caspase 8-inhibited conditions will result only in necroptosis induction. Additional checkpoints may exist. cIAP, cellular inhibitor of apoptosis protein; GSDMD, gasdermin D; LUBAC, linear ubiquitin chain assembly complex; NAP1, NAK-associated protein 1; NEMO, NF-κB essential modulator; TAB, TGFβ-activated kinase 1-binding protein; TAK1, TGFβ-activated kinase 1; TANK, TRAF family member-associated NF-κB activator; TRADD, TNFR1-associated death domain protein; TRAF2, TNFR-associated factor 2; Ub, ubiquitin.

Possible Homo sapiens genes, matched automatically to the figure's text: TANK, SHARPIN, RIPK1, TRADD, FADD, TNF, GSDMD, TAB2, RIPK3, MLKL
